proliferating cell nuclear antigen
KEGG ortholog K04802
Symbol: PCNA

## Pathways
DNA replication (map03030)
Base excision repair (map03410)
Nucleotide excision repair (map03420)
Mismatch repair (map03430)
Cell cycle (map04110)
Tight junction (map04530)
Hepatitis B (map05161)

## Diseases
Ataxia-telangiectasia-like syndrome (H02014)

## Functional classification
KEGG Orthology (KO) > Brite Hierarchies > Protein families: genetic information processing > DNA replication proteins
KEGG Orthology (KO) > Brite Hierarchies > Protein families: genetic information processing > DNA repair and recombination proteins
DNA replication proteins > Eukaryotic type > DNA Replication Elongation Factors > Other elongation factors
DNA repair and recombination proteins > Eukaryotic type > SSBR (single strand breaks repair) > BER (base exicision repair) > Long Patch-BER factors
DNA repair and recombination proteins > Eukaryotic type > SSBR (single strand breaks repair) > MMR (mismatch excision repair) > Other MMR factors
DNA repair and recombination proteins > Eukaryotic type > TLS (translesion DNA synthesis) factors > Other TLS factors

## Genes in model organisms
Homo sapiens (human): PCNA
Mus musculus (house mouse): Pcna
Drosophila melanogaster (fruit fly): PCNA2, PCNA
Caenorhabditis elegans (nematode): pcn-1
Saccharomyces cerevisiae (budding yeast): POL30
Arabidopsis thaliana (thale cress): PCNA1, PCNA2
Rattus norvegicus (rat): Pcna
Danio rerio (zebrafish): pcna
Schizosaccharomyces pombe (fission yeast): pcn1
Oryza sativa japonica (Japanese rice): Cyclin

## Cross-references
COG: COG0592

## References
Haracska L et al. Interaction with PCNA is essential for yeast DNA polymerase eta function. Mol Cell 8:407-15 (2001) doi:10.1016/S1097-2765(01)00319-7
Almendral JM et al. Cloning and sequence of the human nuclear protein cyclin: homology with DNA-binding proteins. Proc Natl Acad Sci U S A 84:1575-9 (1987) PMID:2882507
